N-Hydroxyarylamine (cpd01763) in ModelSEED biochemistry

formula C6H7NO, charge 0, mass 109.0; SMILES ONc1ccccc1; InChIKey CKRZKMFTZCFYGB-UHFFFAOYSA-N

Synonyms: (Hydroxyamino)benzene; N-hydroxyaniline; N-phenylhydroxylamine; Hydroxylaminobenzene; N-hydroxybenzenamine; N-hydroxylaniline; beta-phenylhydroxylamine; hydroxyaminobenzene

KEGG C02720; MetaCyc HYDROXYAMINOBENZENE; ChEBI 28902

Formed in:
- o-Aminophenol <=> N-Hydroxyarylamine (rxn03684, EC 5.4.4.1)
- NADPH + H+ + Nitrosobenzene <=> NADP + N-Hydroxyarylamine (rxn03700, EC 1.7.1.-)
- 2 NADPH + 2 H+ + Nitrobenzol => H2O + 2 NADP + N-Hydroxyarylamine (rxn25169, EC 1.7.1.16)
Consumed in:
- Acetyl-CoA + N-Hydroxyarylamine <=> CoA + N-Acetoxyarylamine (rxn02825, EC 2.3.1.118)
- Acetyl-CoA + N-Hydroxyarylamine => CoA + N-(Acetyloxy)benzenamine (rxn11588, EC 2.3.1.118)